Organism: Homo sapiens
Source: CORUM
Cell line: HEK293T cells
Purification: coimmunoprecipitation; western blot; flag tag
Reference: PMID 10737771

Subunits (2):
- HDAC4 (histone deacetylase 4): Histone deacetylase 4
- MEF2C (myocyte enhancer factor 2C): Myocyte-specific enhancer factor 2C

Complex: HDAC4-MEF2C complex
Myocyte enhancer factor (MEF)-2 plays a critical role in proliferation, differentiation, and development of various cell types in a tissue specific manner. Four isoforms of MEF-2 (A-D) differentially participate in controlling the cell fate during the developmental phases of cardiac, muscle, vascular, immune and skeletal systems. MEF2 interacts with histone deacetylases (HDACs) 4 and 5, resulting in repression of the transcriptional activity of MEF2 (PMID: 10737771). HDAC4, unlike other deacetylases, shuttles between the nucleus and the cytoplasm in a process involving active nuclear export. In the nucleus, HDAC4 associates with the myocyte enhancer factor MEF2A. Binding of HDAC4 to MEF2A results in the repression of MEF2A transcriptional activation, a function that requires the deacetylase domain of HDAC4 (PMID: 10487761).
Functions: histone deacetylase activity; transcription factor binding; histone deacetylase binding
Disease: The HDAC-MEF-2 axis has been implicated in various cancers. Increased expression of class IIa HDACs has been correlated with suppression of MEF-2 transcriptional activity and poor prognosis of estrogen receptor-positive (ER+) breast tumors as well as increased proliferation of mammary epithelial cells (PMID: 10737771).
Drugs: The HDAC inhibitors and FDA approved anticancer drugs Vorinostat and Romidepsin are used for cutaneous T-cell lymphomas, Belinostat for relapsed or refractory peripheral T-cell lymphoma, and Panobinostat for multiple myeloma. Belinostat is a pan-HDAC inhibitor and was found to induce apoptosis by TGF-beta signaling-dependent down-regulation of survivin. Panobinostat is a hydroxamic acid derivative and also a pan-HDAC inhibitor. Romidepsin, a depsipeptide, is a selective inhibitor of class I HDACs, specifically HDAC1 and 2 (PMID: 31105874). HDAC4 is also trichostatin A (TSA) sensitive (PMID: 10487761).
